TBC1D10B: pathway-derived functional interactions
Reactome functional interaction network. Organism: Homo sapiens.

- TBC1D10B acts on [activation] RAB35.